# OA-6129 E
KEGG compound C17376

Properties:
* Formula: C21H35N3O8S
* Exact mass: 489.2145
* Mol weight: 489.59

Cross-references:
* CAS: 85414-26-2
* PubChem: 96023729
* ChEBI: 81043
* KNApSAcK: C00018575
* NIKKAJI: J2.631.867J
